Relations of Homo sapiens CTPS1 in PhosphoSitePlus, through Pathway Commons

CTPS1 has its phosphorylation controlled by GSK3B [PMID 16097034, 17681942, 18088087, 18452278, 18491316, 18669648 and 20 more]; PRKACA [PMID 17189248, 17463002]; PRKCA [PMID 17189248, 17463002].